5 reactions in ModelSEED biochemistry, ordered through shared intermediates.

1. L-tyrosine:2-oxoglutarate aminotransferase (rxn00527): 2-Oxoglutarate + L-Tyrosine <=> L-Glutamate + p-hydroxyphenylpyruvate. EC 2.6.1.1, 2.6.1.5, 2.6.1.57, 2.6.1.9; dG'0 0.1 +/- 0.0 kcal/mol (openTECR)
2. 4-hydroxyphenyllactate:NAD+ oxidoreductase (rxn02392): NADH + H+ + p-hydroxyphenylpyruvate => NAD + HPL. EC 1.1.1.222, 1.1.1.237; dG'0 -8.3 +/- 2.1 kcal/mol (dGPredictor)
3. RXN-8871.c (rxn25201): H2O + 4-Coumarate <=> Acetate + p-Hydroxybenzaldehyde. EC 3.5.1.-; dG'0 -0.4 +/- 0.4 kcal/mol (eQuilibrator)
4. 4-hydroxybenzaldehyde:NAD+ oxidoreductase (rxn00957): H2O + NAD + p-Hydroxybenzaldehyde => NADH + 2 H+ + 4-Hydroxybenzoate. EC 1.2.1.28, 1.2.1.64; dG'0 -8.4 +/- 0.4 kcal/mol (eQuilibrator)
5. (R)-3-(4-hydroxyphenyl)lactate:NAD+ 2-oxidoreductase (rxn02393): NADH + H+ + p-hydroxyphenylpyruvate => NAD + (R)-3-(4-Hydroxyphenyl)lactate. EC 1.1.1.110, 1.1.1.222

Name of this MetaCyc pathway: 4-hydroxybenzoate biosynthesis I (eukaryotes)
Classes: 4-Hydroxybenzoate Biosynthesis; Aromatic Compound Biosynthesis
Contains: 4-hydroxybenzoate biosynthesis IV (plants); 4-hydroxyphenylpyruvate biosynthesis